multiple organisms: enzymatic reactions outside pathways, EC 7.3

Source: MetaCyc

Reactions:
- ATP + thiosulfate [out] + H2O => ADP + phosphate + thiosulfate + H+ (EC 7.3.2.3; ABC-7-RXN)
   enzyme: thiosulfate ABC transporter [Escherichia coli], encoded by sbp (b3917) + cysW (b2423) + cysU (b2424) + cysA (b2422), cysU (b2424) + cysW (b2423) + cysA (b2422) + cysP (b2425)
- ATP + sulfate [out] + H2O => ADP + sulfate + phosphate + H+ (EC 7.3.2.3; ABC-70-RXN)
   enzyme: sulfate  ABC transporter [Escherichia coli], encoded by cysU (b2424) + cysW (b2423) + cysA (b2422) + cysP (b2425)
   enzyme: sulfate ABC transporter [Escherichia coli], encoded by sbp (b3917) + cysW (b2423) + cysU (b2424) + cysA (b2422)
- ATP + phosphate [out] + H2O => ADP + 2 phosphate + H+ (EC 7.3.2.1; ABC-27-RXN)
   enzyme: transport of phosphate [Escherichia coli], encoded by pstB (b3725) + pstA (b3726) + pstC (b3727) + pstS (b3728); inhibited by arsenate (competitive)
